MNXR165085: UDP-3-O-(3-hydroxymyristoyl)glucosamine N-acyltransferase

Reaction: O-(S-3R-hydroxydodecanoylpantetheine-4'-phosphoryl)-L-serine residue (MNXM12844) + UDP-3-O-[(3R)-3-hydroxydecanoyl]-alpha-D-glucosamine (MNXM819503) = H(+) (MNXM1) + a soluble [acyl-carrier protein] (MNXM740695) + UDP-2-N-[(3R)-3-hydroxydodecanoyl]-3-O-[(3R)-3-hydroxydecanoyl]-alpha-D-glucosamine (MNXM819502)
Mass and charge balanced.
Compounds:
- O-(S-3R-hydroxydodecanoylpantetheine-4'-phosphoryl)-L-serine residue (MNXM12844; chebi:78470), C26H47N3O10PS*2, charge -1, SMILES [*]N[C@@H](COP(=O)([O-])OCC(C)(C)[C@@H](O)C(=O)NCCC(=O)NCCSC(=O)C[C@H](O)CCCCCCCCC)C([*])=O
- UDP-3-O-[(3R)-3-hydroxydecanoyl]-alpha-D-glucosamine (MNXM819503; metacycM:CPD-22406), C25H42N3O18P2, charge -1, SMILES CCCCCCC[C@@H](O)CC(=O)O[C@@H]1[C@@H]([NH3+])[C@@H](OP(=O)([O-])OP(=O)([O-])OC[C@H]2O[C@@H](N3C=CC(=O)NC3=O)[C@H](O)[C@@H]2O)O[C@H](CO)[C@H]1O
- H(+) (MNXM1; mnx:PROTON), H, charge 1, SMILES [H+]
- a soluble [acyl-carrier protein] (MNXM740695; metacycM:ACP), C14H25N3O8PS*2, charge -1, SMILES [*]N[C@@H](COP(=O)([O-])OCC(C)(C)[C@@H](O)C(=O)NCCC(=O)NCCS)C([*])=O
- UDP-2-N-[(3R)-3-hydroxydodecanoyl]-3-O-[(3R)-3-hydroxydecanoyl]-alpha-D-glucosamine (MNXM819502; metacycM:CPD-22405), C37H63N3O20P2, charge -2, SMILES CCCCCCCCC[C@@H](O)CC(=O)N[C@H]1[C@@H](OP(=O)([O-])OP(=O)([O-])OC[C@H]2O[C@@H](N3C=CC(=O)NC3=O)[C@H](O)[C@@H]2O)O[C@H](CO)[C@@H](O)[C@@H]1OC(=O)C[C@H](O)CCCCCCC
EC numbers: 2.3.1.191 (UDP-3-O-(3-hydroxymyristoyl)glucosamine N-acyltransferase)

The same reaction in each source database:
- MetaCyc RXN-20787: a (3R)-3-hydroxydodecanoyl-[acp] + UDP-3-O-[(3R)-3-hydroxydecanoyl]-alpha-D-glucosamine => UDP-2-N-[(3R)-3-hydroxydodecanoyl]-3-O-[(3R)-3-hydroxydecanoyl]-alpha-D-glucosamine + a soluble [acyl-carrier protein] + H+
